Reaction: diphosphate + gamma-patchoulene = (2E,6E)-farnesyl diphosphate
Mass and charge balanced.

The same reaction in each source database:
- MetaCyc: (2E,6E)-farnesyl diphosphate => diphosphate + gamma-patchoulene
- ModelSEED: Farnesyldiphosphate = PPi + H+ + gamma-patchoulene

Names: gamma-patchoulene synthase; RXN-10602.c
EC numbers: 4.2.3
Source identifiers: MetaCyc RXN-10602, ModelSEED rxn20957
MetaNetX MNXR116401
